Relations between molecules in a Homo sapiens pathway from NCI Pathway Interaction Database.
Pathway Commons derived these pairs by rule from the database's reactions. Any PMIDs belong to those reactions, and may not test the pair.

- MAPK8 changes the state of JUN [PMID 1496019, 1922387, 7600582, 7652575, 7737130, 7744008 and 198 more].
- MAPK9 changes the state of JUN [PMID 1496019, 1922387, 7486667, 7600582, 7737130, 7744008 and 178 more].
- Each of CD247, CD3D, CD3E, CD3G, TRAC, TRBC1 controls phosphorylation of JUN [PMID 7600582, 7992057, 9184210, 9305638, 9315636, 9407028 and 11 more].
- Each of IL18, IL18R1, IL18RAP controls phosphorylation of MAPK8, MAPK9 [PMID 7600581, 7600582, 7992057, 9305638, 9448004, 9733714 and 6 more].
- MAPK8 controls phosphorylation of JUN [PMID 1496019, 1922387, 7600582, 7652575, 7737130, 7744008 and 188 more].
- MAPK9 controls phosphorylation of JUN [PMID 1496019, 1922387, 7486667, 7600582, 7737130, 7744008 and 178 more].
- Each of CD247, CD3D, CD3E, CD3G, CD4, HLA-DRA, HLA-DRB1, TRAC, TRBC1 controls expression of IFNG [PMID 11786644, 16641133].
- Each of CD28, CD80, CD86 controls expression of IFNG [PMID 8700209, 10229825, 11786644, 12213961].
- CREBBP controls expression of IL2RA [PMID 14660657].
- FOS controls expression of IL2 [PMID 1737937, 1740658, 8397339, 9545284, 10671476, 10878360 and 6 more].
- Each of IL18, IL18R1, IL18RAP controls expression of IL13 [PMID 15728489].
- IL2 controls expression of IFNG [PMID 2504877, 7737303, 8700209, 10946290, 11207258, 11786644 and 2 more].
- JUN controls expression of IFNG [PMID 7759501, 8623163, 8943243, 9558063, 11786644, 11801649 and 4 more]; IL2RA [PMID 11927626, 12065418, 14660657]; IL2 [PMID 1737937, 1740658, 8397339, 9545284, 10671476, 10878360 and 6 more].
- NFATC2 controls expression of IL2 [PMID 1737937, 1740658, 8397339, 8441422, 9545284, 10671476 and 8 more].
- STAT3 controls expression of IFNG [PMID 11786644, 15522880].
- STAT4 controls expression of ETV5 [PMID 10097133]; IFNG [PMID 2504877, 7737303, 8623163, 8700209, 9558063, 9603733 and 16 more]; IL13 [PMID 15728489]; IL18R1, IL18RAP [PMID 11466347]; IL2RA [PMID 14660657]; IL2 [PMID 16365415]; IRF1 [PMID 10037767, 10358173]; PRF1 [PMID 12372421].
- TGFB1 controls expression of IFNG [PMID 2504877, 7737303, 8700209, 10946290, 11207258, 11786644 and 1 more].
- Found in complexes with one another: CD247, CD3D, CD3E, CD3G, CD4, HLA-DRA, HLA-DRB1, TRAC, TRBC1 [PMID 12040176, 14681455, 15343367, 16418397, 23348415, 28920588 and 3 more].
- Found in complexes with one another: CREBBP, JUN, STAT4.
- Found in complexes with one another: FOS, JUN, NFATC2 [PMID 7816143, 8628277, 9334186, 9443941, 9510247, 9732876 and 8 more].
- Found in complexes with one another: PIAS2, STAT4.
- Found in complexes with one another: CD28, CD80.
- Found in complexes with one another: CD28, CD86.
- Found in complexes with one another: IL18, IL18R1, IL18RAP [PMID 15561601].

Genes (32): CD247, CD28, CD3D, CD3E, CD3G, CD4, CD80, CD86, CREBBP, ETV5, FOS, HLA-DRA, HLA-DRB1, IFNG, IL13, IL18, IL18R1, IL18RAP, IL2, IL2RA, IRF1, JUN, MAPK8, MAPK9, NFATC2, PIAS2, PRF1, STAT3, STAT4, TGFB1, TRAC, TRBC1

Pathway: IL12 signaling mediated by STAT4